cis-Silencing: The Virus/Transgene and Heterochromatin siRNA Pathways.(A) Virus and sense transgene PTGS: Viruses and transgenes can give rise to primary siRNAs by direct production of dsRNA (during RNA virus replication) or aberrant transcripts
Form, Function, and Regulation of ARGONAUTE Proteins. Allison Mallory, et al. Plant Cell. 2010 Dec;22(12):3879-3889. PMC3027166, F2

cis-Silencing: The Virus/Transgene and Heterochromatin siRNA Pathways.(A) Virus and sense transgene PTGS: Viruses and transgenes can give rise to primary siRNAs by direct production of dsRNA (during RNA virus replication) or aberrant transcripts. Once a primary pool of siRNAs is produced, the PTGS process is initiated and an amplification loop is established whereby siRNA-guided AGO1 cleavage of viral or transgene transcripts leads to the RDR6/SGS3/SDE5-dependent production of dsRNA, which is processed by DCL4 or DCL2 into 21- to 22-nucleotide (nt) siRNAs that bind to AGO1 and guide cleavage of additional viral and transgene transcripts. Therefore, unlike MIR and TAS genes, viruses and transgenes both produce siRNAs and are subsequently targeted by these siRNAs.(B) The 24-nucleotide siRNA heterochromatin pathway: Repeat DNA and transposons are transcriptionally silenced through DNA methylation and heterochromatin formation. Transcripts produced by PolIV are thought to be substrates for RDR2-mediated synthesis of dsRNA, which is processed by DCL3 into 24-nucleotide siRNAs. These siRNAs are methylated by HEN1 and loaded onto AGO4, AGO6, and AGO9, which direct DNA methylation through the DNA methyltransferase DRM2. DNA methylation of some loci also requires PolIV and the SWI2/SNF2-like chromatin remodeling factor DRD1. In addition to siRNA-dependent TGS, silencing of some loci is maintained in an siRNA-independent manner through the methyltransferase MET1, the histone deacetylase HDA6, and the SWI2/SNF2-like chromatin remodeling factor DDM1.

Candidate Homo sapiens genes, from OCR of the figure and alias matching: GZMM, AGO1, AGO4, HENMT1, DRD1
